Pathway figure: Clostridium difficile infection
Paper: Clostridium difficile infection. Wiep Klaas Smits, et al. Nat Rev Dis Primers. ;2:16020-16020. PMC5453186, F3
Candidate Homo sapiens genes, from OCR of the figure and alias matching: IL1B, IL1R1, NLRP3, TLR5, MYD88, TLR4, NOD1

Caption: Clostridium difficile elicits the innate immune response via at least four different effectors, leading to the induction of proinflammatory cytokines and chemokines via nuclear factor-κB (NF-κB) and transcription factor AP-1. The large clostridial toxins toxin A (TcdA) and TcdB act via NLRP3 (NOD-, LRR- and pyrin domain-containing 3) inflammasome-dependent and -independent pathways. Surface layer protein A (SlpA) and flagellin act via myeloid differentiation primary response 88 (MYD88)-dependent pathways through Toll-like receptor 4 (TLR4) and TLR5, respectively. The nucleotide-binding oligomerization domain-containing protein 1 (NOD1)-dependent pathway of induction most probably detects fragments of peptidoglycan (PG) derived from the cell wall of C. difficile. Dashed lines indicate indirect effects. IL-1R1, IL-1 receptor type 1.
